Ortholog: stabilizer of axonemal microtubules
KEGG ortholog K25472
Symbol: SAXO

## Functional classification
  KEGG Orthology (KO) > Brite Hierarchies > Protein families: signaling and cellular processes > Cilium and associated proteins
  Cilium and associated proteins > Motile cilia and associated proteins > Other motile cilia associated proteins

## Genes in model organisms
  Homo sapiens (human): SAXO1, SAXO2
  Mus musculus (house mouse): Saxo2, Saxo1
  Rattus norvegicus (rat): Saxo2, Saxol1, Saxo1
  Danio rerio (zebrafish): saxo2

## References
  Dacheux D et al. Human FAM154A (SAXO1) is a microtubule-stabilizing protein specific to cilia and related structures. J Cell Sci 128:1294-307 (2015) PMID:25673876
